NK13650 C biosynthetic gene cluster (FunBGCs FBGC00188)

Organism: Aspergillus thermomutatus HMR AF 39
Core enzymes: RCDPS

Genes, in cluster order
- ankE (CDV56_108768; XP_026617162.1): NRPS independent siderophore synthetase AnkE
- ankB (CDV56_108814; XP_026617163.1): cytochrome P450 monooxygenase AnkB
- ankH (CDV56_108862; XP_026617164.1): ABC transporter AnkH
- ankA (CDV56_108942; XP_026617165.1): arginine-containing cyclodipeptide synthase AnkA
- ankD (CDV56_108975; XP_026617166.1): PLP-containing enzyme AnkD
- ankC (CDV56_109012; XP_026617167.1): FAD-dependent monooxygenase AnkC
- ankF (CDV56_109050; XP_026617168.1): methyltransferase AnkF
- ankG (CDV56_109067; XP_026617169.1): ATP-grasp protein AnkG

References: PMID 36702957, doi:10.1038/s41589-022-01246-6